isopentenyl diphosphate isomerase (IPP1, UniProt Q38929)

Organism: Arabidopsis thaliana
Cofactors: Magnesium, Flavin Mononucleotide, NADH
EC: 5.3.3.2

Reactions catalysed:
Isopentenyl pyrophosphate <=> Dimethylallylpyrophosphate

Function:
Isopentenyl diphosphate isomerase is an enzyme in the chloroplast that catalyzes a reaction in the epoxysqualene biosynthesis and farnesene pathways whereby isopentenyl diphosphate is reversibly converted to dimethylallyl diphosphate. In Arabidopsis thaliana, isopentenyl diphosphate isomerase is encoded by 2 differentially expressed genes (IPP1, IPP2). This enzyme requires FAD, NAD(P)H, and a divalent cation (e.g. magnesium) as cofactors.